TGFB2 (transforming growth factor, beta 2)
Signalling relations curated in SPIKE. Organism: Homo sapiens.

- Member of: TGF-beta (family)
- Upstream: MIR141 inhibits (-) TGFB2. activity assay [Burk 2008, PMID 18483486]
- Interacts with: TGFBR3 [PMID 11278442]; TGFBR2 [PMID 12729750]; TGFBR1 [PMID 7608141]; APP (Y2H) [PMID 17145710]